Clinical Sphingolipids Pathway in Parkinson’s Disease: From GCase to Integrated-Biomarker Discovery
Clinical Sphingolipids Pathway in Parkinson’s Disease: From GCase to Integrated-Biomarker Discovery. Ali Esfandiary, et al. Cells. 2022 Apr;11(8):1353. PMC9028315, F1

Disrupted protein clearance systems (autophagy-lysosome pathway and ubiquitin-proteasome pathway) in PD motor neurons and GCase dysfunction. (a) Macroautophagy. (b) Chaperone mediated autophagy (CMA) is a more selective process and targets KFERQ amino-acid-motif containing proteins such as αSyn. (c) Microautophagy or pinocytosis of intracellular contents. (d) Defective ubiquitin-proteasome system (UPS) failure in eliminating misfolded proteins tagged with ubiquitin such as GCase precede aggresome formation and neurodegeneration. Defects in GCase turnover [] lead to glucosylceramide (GlcCer) accumulation, which later contributes to αSyn aggregation and impaired autophagy []. Altogether, impaired protein-clearance systems cause neurodegeneration in PD (created with BioRender.com. accessed on 1 January 2022). Events leading to GCase dysfunction and its consequences are indicated by red-color arrows. Dashed arrows represent a series of reactions, and dashed arrows with the question mark in the middle indicate unknown mechanisms.
